Equation: D-erythrulose 1-phosphate = L-erythrulose 1-phosphate
Left side:
- D-erythrulose 1-phosphate [D-erythrulose 1-phosphate(2−)]: CHEBI:131767; formula C4H7O7P, charge -2; SMILES O=C(COP(=O)([O-])[O-])[C@H](O)CO
Right side:
- L-erythrulose 1-phosphate [L-erythrulose 1-phosphate(2−)]: CHEBI:58002; formula C4H7O7P, charge -2; SMILES O=C(COP(=O)([O-])[O-])[C@@H](O)CO
Reaction SMILES (left to right): O=C(COP(=O)([O-])[O-])[C@H](O)CO>>O=C(COP(=O)([O-])[O-])[C@@H](O)CO
Status: approved, chemically balanced.

Enzymes curated in Swiss-Prot (1 proteins, 1 organisms):
- Brucella abortus (strain 2308): eryC (Q2YIQ3; experimental; PMID:25453104)

Literature: PMID:25453104

Enzyme classification: EC 5.1.3.38, D-erythrulose 1-phosphate 3-epimerase
Cross-references: KEGG R11330; MetaCyc RXN-17771
Rhea entry RHEA:49584.
